Glycine biosynthesis in Prochlorococcus marinus (strain MIT 9215)

Class: Amino-acid biosynthesis

Sub-pathway: glycine from L-serine
Step 1 of 1: Serine hydroxymethyltransferase, gene glyA (P9215_02821), UniProt A8G2R8, EC 2.1.2.1
  (6R)-5,10-methylene-5,6,7,8-tetrahydrofolate + glycine + H2O = (6S)-5,6,7,8-tetrahydrofolate + L-serine [RHEA:15481]
  Cofactors: pyridoxal 5'-phosphate
  Location: Cytoplasm
  Evidence for the pathway: by sequence model
